# Bone marrow-derived mesenchymal stem cells
Organism: Homo sapiens
Source: UniProt tissue, tissue

Members (3):
FUT4, LPAR1, MYOC